Kinetic measurements of one enzymatic reaction
Arabidopsis thaliana: L-galactonolactone dehydrogenase (EC 1.3.2.3), GLDH (Q9SU56). Source: l-Galactono-gamma-lactone dehydrogenase from Arabidopsis thaliana, a flavoprotein involved in vitamin C biosynthesis (PMID 18190525).
  - forward direction; recombinant; pH 8.8, 25 °C; concentration(Phenazine methosulfate) 1e-06 to 0.0005 M, Km(Phenazine methosulfate) 2.6e-05 ± 4e-06 M, kcat 64 ± 3 s^-1, kcat/Km(Phenazine methosulfate) 2.4e+06 M^-1 s^-1, concentration(L-Galactono-1,4-lactone) 0.001 M

Reaction: L-Galactono-1,4-lactone + 2 Phenazine methosulfate <-> L-Ascorbate + 2 Reduced phenazine methosulfate (SABIO-RK)